cob(II)yrinate a,c-diamide biosynthesis (MetaCyc pathway class)

ModelSEED biochemistry holds 32 reactions in this class.

Broader classes: Adenosylcobalamin de novo Biosynthesis; Adenosylcobamide Biosynthesis; Cobamide de novo Biosynthesis; Cobamide Biosynthesis; Vitamin Biosynthesis; Cofactor, Prosthetic Group, Electron Carrier, and Vitamin Biosynthesis

Pathways whose reactions all fall in this class (2):
- cob(II)yrinate a,c-diamide biosynthesis I (early cobalt insertion) (21 reactions)
- cob(II)yrinate a,c-diamide biosynthesis II (late cobalt incorporation) (13 reactions)